Pathway: glycerophospholipid metabolism
Organism: Thermofilum pendens (strain DSM 2475 / Hrk 5)

Class: Membrane lipid metabolism

Member: Geranylgeranylglyceryl phosphate synthase, gene Tpen_0633, UniProt A1RXV6, EC 2.5.1.41
  sn-glycerol 1-phosphate + (2E,6E,10E)-geranylgeranyl diphosphate = sn-3-O-(geranylgeranyl)glycerol 1-phosphate + diphosphate [RHEA:23404]
  Cofactors: Mg(2+)
  Location: Cytoplasm
  Function: Prenyltransferase that catalyzes the transfer of the geranylgeranyl moiety of geranylgeranyl diphosphate (GGPP) to the C3 hydroxyl of sn-glycerol-1-phosphate (G1P). This reaction is the first ether-bond-formation step in the biosynthesis of archaeal membrane lipids.
  Evidence for the pathway: by sequence model
Member: Digeranylgeranylglyceryl phosphate synthase, gene Tpen_1449, UniProt A1S066, EC 2.5.1.42
  sn-3-O-(geranylgeranyl)glycerol 1-phosphate + (2E,6E,10E)-geranylgeranyl diphosphate = 2,3-bis-O-(geranylgeranyl)-sn-glycerol 1-phosphate + diphosphate [RHEA:18109]
  Cofactors: Mg(2+)
  Location: Cell membrane; Multi-pass membrane protein
  Function: Prenyltransferase that catalyzes the transfer of the geranylgeranyl moiety of geranylgeranyl diphosphate (GGPP) to the C2 hydroxyl of (S)-3-O-geranylgeranylglyceryl phosphate (GGGP). This reaction is the second ether-bond-formation step in the biosynthesis of archaeal membrane lipids.
  Evidence for the pathway: by sequence model
Member: CDP-archaeol synthase, gene carS (Tpen_0433), UniProt A1RXB2, EC 2.7.7.67
  2,3-bis-O-(geranylgeranyl)-sn-glycerol 1-phosphate + CTP + H(+) = CDP-2,3-bis-O-(geranylgeranyl)-sn-glycerol + diphosphate [RHEA:25690]
  Cofactors: Mg(2+)
  Location: Cell membrane; Multi-pass membrane protein
  Function: Catalyzes the formation of CDP-2,3-bis-(O-geranylgeranyl)-sn-glycerol (CDP-archaeol) from 2,3-bis-(O-geranylgeranyl)-sn-glycerol 1-phosphate (DGGGP) and CTP. This reaction is the third ether-bond-formation step in the biosynthesis of archaeal membrane lipids.
  Evidence for the pathway: by sequence model
Member: Glycerol-1-phosphate dehydrogenase [NAD(P)+], gene egsA (Tpen_1231), UniProt A1RZJ9, EC 1.1.1.261
  sn-glycerol 1-phosphate + NAD(+) = dihydroxyacetone phosphate + NADH + H(+) [RHEA:21412]
  sn-glycerol 1-phosphate + NADP(+) = dihydroxyacetone phosphate + NADPH + H(+) [RHEA:21416]
  Cofactors: Zn(2+)
  Location: Cytoplasm
  Function: Catalyzes the NAD(P)H-dependent reduction of dihydroxyacetonephosphate (DHAP or glycerone phosphate) to glycerol 1-phosphate (G1P). The G1P thus generated is used as the glycerophosphate backbone of phospholipids in the cellular membranes of Archaea.
  Evidence for the pathway: by sequence model
